Causal activity model. Organism: Saccharomyces cerevisiae S288C.

1. 5-aminolevulinate synthase activity, enabled by HEM1 [automatically integrated combinatorial: GO_REF:0000123]
   hydron + succinyl-CoA(5-) + glycine zwitterion => carbon dioxide + 5-ammoniolevulinate + coenzyme A(4-) [GO_REF:0000123]
   occurs in: cytosol [GO_REF:0000123]
   part of: tetrapyrrole biosynthetic process [GO_REF:0000123]
   provides input for step 2 (HEM2 porphobilinogen synthase activity) [automatically integrated combinatorial: GO_REF:0000123]
2. porphobilinogen synthase activity, enabled by HEM2 [automatically integrated combinatorial: GO_REF:0000123]
   5-ammoniolevulinate => water + hydron + porphobilinogen(1-) [GO_REF:0000123]
   occurs in: cytosol [GO_REF:0000123]
   part of: tetrapyrrole biosynthetic process [GO_REF:0000123]
   provides input for step 3 (HEM3 hydroxymethylbilane synthase activity) [automatically integrated combinatorial: GO_REF:0000123]
3. hydroxymethylbilane synthase activity, enabled by HEM3 [automatically integrated combinatorial: GO_REF:0000123]
   water + porphobilinogen(1-) => ammonium + preuroporphyrinogen(8-) [GO_REF:0000123]
   occurs in: cytosol [GO_REF:0000123]
   part of: tetrapyrrole biosynthetic process [GO_REF:0000123]
   provides input for step 4 (HEM4 uroporphyrinogen-III synthase activity) [automatically integrated combinatorial: GO_REF:0000123]
4. uroporphyrinogen-III synthase activity, enabled by HEM4 [automatically integrated combinatorial: GO_REF:0000123]
   preuroporphyrinogen(8-) => water + uroporphyrinogen III(8-) [GO_REF:0000123]
   occurs in: cytosol [GO_REF:0000123]
   part of: tetrapyrrole biosynthetic process [GO_REF:0000123]

Gene products: HEM1, HEM2, HEM3, HEM4

Model: tetrapyrrole biosynthesis